MNXR201415: reaction in the MetaNetX namespace

Reaction: cholesteryl 3-beta-D-xyloside (MNXM1131834) + an N-acylsphing-4-enine (MNXM1364138) = a beta-D-xylosyl-(1<->1')-N-acylsphing-4-enine (MNXM1561095) + cholesterol (MNXM726122)
Not balanced or not checked.
Compounds:
- cholesteryl 3-beta-D-xyloside (MNXM1131834; chebi:189067), C32H54O5, charge 0, SMILES CC(C)CCC[C@@H](C)[C@H]1CC[C@H]2[C@@H]3CC=C4C[C@@H](O[C@@H]5OC[C@@H](O)[C@H](O)[C@H]5O)CC[C@]4(C)[C@H]3CC[C@]12C
- an N-acylsphing-4-enine (MNXM1364138; chebi:52639), C19H36NO3*, charge 0, SMILES [*]C(=O)N[C@@H](CO)[C@H](O)/C=C/CCCCCCCCCCCCC
- a beta-D-xylosyl-(1<->1')-N-acylsphing-4-enine (MNXM1561095; chebi:189068), C24H44NO7*, charge 0, SMILES [*]C(=O)N[C@@H](CO[C@@H]1OC[C@@H](O)[C@H](O)[C@H]1O)[C@H](O)/C=C/CCCCCCCCCCCCC
- cholesterol (MNXM726122; chebi:16113), C27H46O, charge 0, SMILES CC(C)CCC[C@@H](C)[C@H]1CC[C@H]2[C@@H]3CC=C4C[C@@H](O)CC[C@]4(C)[C@H]3CC[C@]12C

The same reaction in each source database:
- Rhea 70239: a beta-D-xylosyl-(1<->1')-N-acylsphing-4-enine + cholesterol = cholesteryl 3-beta-D-xyloside + an N-acylsphing-4-enine
